Sulfasalazine
Rattus norvegicus, Comparative Toxicogenomics Database, MeSH D012460

Sulfasalazine results in decreased expression of mRNA:
- Icam1, Nos2, Ptgs2, Vcam1 (PMID 17259377)
- Cd46, Cd55, Cd59b (PMID 15625186)
- Ccnd1, Psmb9 (PMID 17202759)
- Gstp1, Hspa1b (PMID 16141653)
- Hsd17b3, Hsd3b1 (PMID 29197623)
- Gadd45b (PMID 15633128)
- Tnf (PMID 8598465)

Sulfasalazine results in decreased expression of protein:
- Aldh6a1, Calr, Cbr1, Fh, Gapdh, Gstm1, Hspa2, Nucleolin, Pebp1, Psma7 (PMID 15928459)
- Cd59b (PMID 15625186)
- Star (PMID 29197623)

Sulfasalazine results in increased expression of protein:
- Adrm1, Aldh1a1, Aldh2, Atp5f1a, Nsfl1c, Srsf5 (PMID 15928459)
- Hmox1 (PMID 19234301)

Sulfasalazine results in increased expression of mRNA:
- Cyp1a1, Gsta5 (PMID 17202759)
- Hmgb1, Prdx1 (PMID 16141653)
- Hmox1, Nqo1 (PMID 19234301)
- Pparg (PMID 19365232)

Sulfasalazine affects the expression of mRNA:
- Igfbp3 (PMID 16141653)
- RT1-Bb (PMID 17202759)
- Star (PMID 29197623)

Sulfasalazine results in decreased activity of protein:
- Gsr (PMID 19028562)
- Mpo (PMID 20380826)

Sulfasalazine results in decreased localization of protein:
- Nfkb1, Rela (PMID 17259377)

Sulfasalazine results in increased activity of protein:
- Cat (PMID 19028562)

Sulfasalazine results in increased phosphorylation of protein:
- Mapk9 (PMID 15633128)

Sulfasalazine results in decreased phosphorylation of protein:
- Nfkbia (PMID 19365232)

Sulfasalazine affects the localization of protein:
- Rela (PMID 16626516)

Sulfasalazine results in decreased secretion of protein:
- Tnf (PMID 8598465)

Interactions in context:
- [Sulfasalazine results in decreased activity of ABCC2 protein] which results in decreased secretion of Rosuvastatin Calcium (PMID 19853032)
- Sulfasalazine inhibits the reaction [Carbon Tetrachloride results in increased expression of ACTA2 protein] (PMID 15633128)
- Sulfasalazine inhibits the reaction [Dextran Sulfate results in increased expression of and results in increased phosphorylation of AKT1 protein] (PMID 36806191)
- Sulfasalazine inhibits the reaction [Trinitrobenzenesulfonic Acid results in increased activity of ALPI protein] (PMID 15867298)
- Sulfasalazine inhibits the reaction [Trinitrobenzenesulfonic Acid results in increased expression of BAX protein] (PMID 31428839)
- Sulfasalazine inhibits the reaction [Trinitrobenzenesulfonic Acid results in decreased expression of BCL2 protein] (PMID 31428839)
- Sulfasalazine inhibits the reaction [Acetic Acid results in increased cleavage of CASP1 protein] (PMID 35595039)
- Sulfasalazine inhibits the reaction [Acetic Acid results in increased expression of CASP1 protein] (PMID 30408459)
- Sulfasalazine inhibits the reaction [Acetic Acid results in increased expression of CASP3 protein] (PMID 29187079)
- Sulfasalazine inhibits the reaction [Trinitrobenzenesulfonic Acid results in increased expression of CASP3 protein] (PMID 26165751)
- Sulfasalazine inhibits the reaction [Trinitrobenzenesulfonic Acid results in increased expression of CCL2 mRNA] (PMID 17449585)
- protoporphyrin IX inhibits the reaction [[Sulfasalazine results in increased expression of HMOX1 protein] which results in increased expression of CDKN1A protein] (PMID 19234301)
- [Sulfasalazine results in increased expression of HMOX1 protein] which results in increased expression of CDKN1A protein (PMID 19234301)
- Sulfasalazine inhibits the reaction [Trinitrobenzenesulfonic Acid results in decreased expression of CLDN2 mRNA] (PMID 35290143)
- Sulfasalazine inhibits the reaction [Trinitrobenzenesulfonic Acid results in decreased expression of CLDN2 protein] (PMID 35290143)
- Sulfasalazine inhibits the reaction [Carbon Tetrachloride results in increased expression of COL1A1 protein] (PMID 15633128)
- Sulfasalazine inhibits the reaction [Trinitrobenzenesulfonic Acid results in increased expression of CTNNB1 mRNA] (PMID 26165751)
- Sulfasalazine inhibits the reaction [Trinitrobenzenesulfonic Acid results in increased expression of CTNNB1 protein] (PMID 26165751)
- Sulfasalazine inhibits the reaction [Dextran Sulfate results in increased expression of CXCL8 protein] (PMID 36806191)
- Sulfasalazine inhibits the reaction [Lipopolysaccharides results in increased activity of DIO2 protein] (PMID 21068073)
- Sulfasalazine inhibits the reaction [Lipopolysaccharides results in increased expression of DIO2 mRNA] (PMID 21068073)
- Sulfasalazine inhibits the reaction [Trinitrobenzenesulfonic Acid results in increased expression of GSK3B protein] (PMID 26165751)
- HMOX1 protein results in increased susceptibility to Sulfasalazine (PMID 19234301)
- NFE2L2 protein promotes the reaction [Sulfasalazine results in increased expression of HMOX1 mRNA] (PMID 19234301)
- NFE2L2 protein promotes the reaction [Sulfasalazine results in increased expression of HMOX1 protein] (PMID 19234301)
- Sulfasalazine promotes the reaction [NFE2L2 protein binds to HMOX1 promoter] (PMID 19234301)
- Sulfasalazine inhibits the reaction [Trinitrobenzenesulfonic Acid results in increased expression of ICAM1 protein] (PMID 26165751, 31428839)
- Sulfasalazine inhibits the reaction [Trinitrobenzenesulfonic Acid results in decreased expression of IL10 mRNA] (PMID 15604057, 25727887)
- Sulfasalazine inhibits the reaction [Trinitrobenzenesulfonic Acid results in decreased expression of IL10 protein] (PMID 25727887)
- Sulfasalazine inhibits the reaction [Trinitrobenzenesulfonic Acid results in increased expression of IL10 mRNA] (PMID 35290143)
- Sulfasalazine inhibits the reaction [Trinitrobenzenesulfonic Acid results in increased expression of IL10 protein] (PMID 35290143)
- Sulfasalazine promotes the reaction [lipopolysaccharide, Escherichia coli O111 B4 results in increased expression of IL10 protein] (PMID 29731490)
- Sulfasalazine inhibits the reaction [Trinitrobenzenesulfonic Acid results in increased expression of IL17A protein] (PMID 31428839)
- Sulfasalazine inhibits the reaction [Acetic Acid results in increased expression of IL18 protein] (PMID 35595039)
- [allicin co-treated with Sulfasalazine] inhibits the reaction [Trinitrobenzenesulfonic Acid results in increased expression of IL1B mRNA] (PMID 25729217)
- [allicin co-treated with Sulfasalazine] inhibits the reaction [Trinitrobenzenesulfonic Acid results in increased expression of IL1B protein] (PMID 25729217)
- Sulfasalazine inhibits the reaction [Acetic Acid results in increased expression of IL1B protein] (PMID 30408459, 35595039)
- Sulfasalazine inhibits the reaction [Dextran Sulfate results in increased expression of IL1B protein] (PMID 36806191)
- Sulfasalazine inhibits the reaction [lipopolysaccharide, Escherichia coli O111 B4 results in increased expression of IL1B protein] (PMID 29731490)
- Sulfasalazine inhibits the reaction [Trinitrobenzenesulfonic Acid results in increased expression of IL1B mRNA] (PMID 15604057, 15793857, 15867298)
- Sulfasalazine inhibits the reaction [Trinitrobenzenesulfonic Acid results in increased expression of IL1B protein] (PMID 22119283, 25727887, 25729217)
- Sulfasalazine inhibits the reaction [Trinitrobenzenesulfonic Acid results in increased expression of IL1R1 mRNA] (PMID 17449585)
- Sulfasalazine inhibits the reaction [Trinitrobenzenesulfonic Acid results in increased expression of IL1RN mRNA] (PMID 15867298)
- Sulfasalazine inhibits the reaction [Trinitrobenzenesulfonic Acid results in decreased secretion of IL4 protein] (PMID 25729217)
- Sulfasalazine inhibits the reaction [Dextran Sulfate results in increased expression of IL6 protein] (PMID 36806191)
- Sulfasalazine inhibits the reaction [lipopolysaccharide, Escherichia coli O111 B4 results in increased expression of IL6 protein] (PMID 29731490)
- Sulfasalazine inhibits the reaction [Trinitrobenzenesulfonic Acid results in increased expression of IL6 mRNA] (PMID 21070844, 35290143)
- Sulfasalazine inhibits the reaction [Trinitrobenzenesulfonic Acid results in increased expression of IL6 protein] (PMID 31428839, 35290143)
- Sulfasalazine inhibits the reaction [Dextran Sulfate results in increased phosphorylation of MAPK1 protein] (PMID 36806191)
- Sulfasalazine inhibits the reaction [Dextran Sulfate results in increased phosphorylation of MAPK3 protein] (PMID 36806191)
- Sulfasalazine inhibits the reaction [Acetic Acid results in decreased expression of MIR223 mRNA] (PMID 35595039)
- Sulfasalazine promotes the reaction [Carbon Tetrachloride results in increased activity of MMP2 protein] (PMID 15633128)
- Sulfasalazine inhibits the reaction [Trinitrobenzenesulfonic Acid results in increased activity of and results in increased cleavage of MMP9 protein] (PMID 22119283)
- Sulfasalazine inhibits the reaction [Acetic Acid results in increased activity of MPO protein] (PMID 29187079)
- Sulfasalazine inhibits the reaction [Dextran Sulfate results in increased activity of MPO protein] (PMID 23665423)
- Sulfasalazine inhibits the reaction [Dinitrochlorobenzene results in decreased activity of MPO protein] (PMID 17373747)
- Sulfasalazine inhibits the reaction [Trinitrobenzenesulfonic Acid results in increased activity of MPO protein] (PMID 22119283)
- Sulfasalazine inhibits the reaction [Trinitrobenzenesulfonic Acid results in increased expression of MPO protein] (PMID 26165751, 31428839)
- Sulfasalazine inhibits the reaction [Trinitrobenzenesulfonic Acid results in increased expression of MUC17 mRNA] (PMID 17449585)
- Sulfasalazine inhibits the reaction [Trinitrobenzenesulfonic Acid results in increased expression of MUC2 mRNA] (PMID 17449585)
- Sulfasalazine inhibits the reaction [Trinitrobenzenesulfonic Acid results in increased expression of MUC4 mRNA] (PMID 17449585)
- Sulfasalazine inhibits the reaction [Trinitrobenzenesulfonic Acid results in increased expression of MYD88 protein] (PMID 35290143)
- Sulfasalazine inhibits the reaction [Trinitrobenzenesulfonic Acid results in decreased expression of NFE2L2 mRNA] (PMID 31428839)
- Sulfasalazine inhibits the reaction [Trinitrobenzenesulfonic Acid results in increased expression of NFKB1 protein] (PMID 26165751)
- Sulfasalazine inhibits the reaction [Dextran Sulfate results in increased phosphorylation of NFKBIA protein] (PMID 36806191)
- Sulfasalazine inhibits the reaction [Glucose results in increased phosphorylation of and results in increased degradation of NFKBIA protein] (PMID 22245600)
- Sulfasalazine inhibits the reaction [Trinitrobenzenesulfonic Acid results in increased degradation of NFKBIA protein] (PMID 15793857)
- Sulfasalazine inhibits the reaction [Acetic Acid results in increased expression of NLRP3 mRNA] (PMID 30408459)
- Sulfasalazine inhibits the reaction [Acetic Acid results in increased expression of NLRP3 protein] (PMID 35595039)
- Sulfasalazine affects the reaction [Trinitrobenzenesulfonic Acid results in increased expression of NOS2 protein] (PMID 17375077)
- Sulfasalazine inhibits the reaction [Gentamicins results in increased expression of NOS2 protein] (PMID 16925772)
- Sulfasalazine inhibits the reaction [Trinitrobenzenesulfonic Acid results in increased activity of NOS2 protein] (PMID 31428839)
- Sulfasalazine inhibits the reaction [Trinitrobenzenesulfonic Acid results in increased expression of NOS2 protein] (PMID 15867298)
- Sulfasalazine inhibits the reaction [Trinitrobenzenesulfonic Acid results in decreased expression of OCLN mRNA] (PMID 35290143)
- Sulfasalazine inhibits the reaction [Trinitrobenzenesulfonic Acid results in decreased expression of OCLN protein] (PMID 35290143)
- Sulfasalazine inhibits the reaction [Trinitrobenzenesulfonic Acid results in decreased expression of PPARG mRNA] (PMID 26165751)
- Sulfasalazine inhibits the reaction [Trinitrobenzenesulfonic Acid results in decreased expression of PPARG protein] (PMID 26165751)
- Sulfasalazine inhibits the reaction [Acetic Acid results in increased expression of PTGS2 protein] (PMID 29187079, 30408459)
- Sulfasalazine inhibits the reaction [Acetic Acid results in increased phosphorylation of RELA protein] (PMID 35595039)
- Sulfasalazine inhibits the reaction [Dextran Sulfate results in increased expression of and results in increased phosphorylation of RELA protein] (PMID 36806191)
- Sulfasalazine inhibits the reaction [Gentamicins results in increased expression of RELA protein] (PMID 16925772)
- Sulfasalazine inhibits the reaction [Trinitrobenzenesulfonic Acid results in increased expression of RELA mRNA] (PMID 21070844)
- Sulfasalazine inhibits the reaction [Trinitrobenzenesulfonic Acid results in increased expression of RELA protein] (PMID 21070844)
- Sulfasalazine inhibits the reaction [Trinitrobenzenesulfonic Acid results in increased phosphorylation of RELA protein] (PMID 35290143)
- Sulfasalazine inhibits the reaction [SLC46A1 protein results in increased transport of Folic Acid] (PMID 18174275)
- Sulfasalazine inhibits the reaction [Trinitrobenzenesulfonic Acid results in increased expression of TFF3 mRNA] (PMID 17449585)
- Sulfasalazine inhibits the reaction [Carbon Tetrachloride results in increased expression of TIMP1 protein] (PMID 15633128)
- Sulfasalazine inhibits the reaction [Trinitrobenzenesulfonic Acid results in decreased expression of TJP1 mRNA] (PMID 35290143)
- Sulfasalazine inhibits the reaction [Trinitrobenzenesulfonic Acid results in decreased expression of TJP1 protein] (PMID 35290143)
- Sulfasalazine inhibits the reaction [Trinitrobenzenesulfonic Acid results in increased expression of TLR9 protein] (PMID 35290143)
- [allicin co-treated with Sulfasalazine] inhibits the reaction [Trinitrobenzenesulfonic Acid results in increased expression of TNF protein] (PMID 25729217)
- Sulfasalazine binds to and results in decreased activity of TNF protein (PMID 8598465)
- Sulfasalazine inhibits the reaction [Acetic Acid results in increased expression of TNF protein] (PMID 29187079, 30408459, 35595039)
- Sulfasalazine inhibits the reaction [Dextran Sulfate results in increased expression of TNF protein] (PMID 23665423, 36806191)
- Sulfasalazine inhibits the reaction [lipopolysaccharide, Escherichia coli O111 B4 results in increased expression of TNF protein] (PMID 29731490)
- Sulfasalazine inhibits the reaction [Trinitrobenzenesulfonic Acid results in increased expression of TNF mRNA] (PMID 17449585, 21070844, 25727887)
- Sulfasalazine inhibits the reaction [Trinitrobenzenesulfonic Acid results in increased expression of TNF protein] (PMID 22119283, 25727887, 25729217)
- Sulfasalazine inhibits the reaction [Trinitrobenzenesulfonic Acid results in increased secretion of TNF protein] (PMID 17449585)
- Sulfasalazine inhibits the reaction [Acetic Acid results in increased expression of TNFRSF1A protein] (PMID 35595039)

Effects on cell and tissue processes:
- Sulfasalazine inhibits the reaction [Acetic Acid results in decreased antioxidant activity], in Colon (PMID 37414241)
- Sulfasalazine results in increased antioxidant activity, in Colon (PMID 37414241)
- Sulfasalazine inhibits the reaction [Glycochenodeoxycholic Acid results in increased apoptotic process], in Liver, Hepatocytes (PMID 16322111)
- Sulfasalazine results in decreased apoptotic process, in Testis, Spermatogonia (PMID 16626516)
- Sulfasalazine results in decreased apoptotic process, in Testis, Spermatocytes (PMID 16626516)
- Sulfasalazine results in increased apoptotic process, in Hepatic Stellate Cells (PMID 15633128)
- Sulfasalazine inhibits the reaction [lipopolysaccharide, Escherichia coli O111 B4 results in decreased cell redox homeostasis] (PMID 29731490)
- Sulfasalazine inhibits the reaction [[lipopolysaccharide, Escherichia coli O111 B4 results in decreased cell redox homeostasis] which results in decreased abundance of Antioxidants] (PMID 29731490)
- Sulfasalazine inhibits the reaction [Trinitrobenzenesulfonic Acid results in decreased cell redox homeostasis], in Colon (PMID 26165751)
- Sulfasalazine inhibits the reaction [[Trinitrobenzenesulfonic Acid results in decreased cell redox homeostasis] which results in decreased abundance of Antioxidants], in Colon (PMID 26165751)
- Sulfasalazine inhibits the reaction [Acetic Acid results in decreased glutathione biosynthetic process], in Colon (PMID 30408459)
- Sulfasalazine inhibits the reaction [Trinitrobenzenesulfonic Acid results in decreased glutathione biosynthetic process], in Colon (PMID 25727887)
- Sulfasalazine results in decreased glutathione biosynthetic process, in Testis (PMID 29197623)
- Sulfasalazine inhibits the reaction [[Acetic Acid affects glutathione metabolic process] which results in decreased abundance of Glutathione], in Colon (PMID 29187079)
- Sulfasalazine inhibits the reaction [Acetic Acid results in increased glutathione metabolic process], in Colon (PMID 35595039)
- Sulfasalazine inhibits the reaction [[Acetic Acid results in increased glutathione metabolic process] which results in decreased abundance of Glutathione], in Colon (PMID 35595039)
- Sulfasalazine inhibits the reaction [p-Methoxy-N-methylphenethylamine results in increased histamine secretion mediated by immunoglobulin], in Mast Cells (PMID 9597688)
- Sulfasalazine results in decreased histamine secretion mediated by immunoglobulin, in Mast Cells (PMID 2579829)
- Sulfasalazine results in increased histamine secretion mediated by immunoglobulin, in Blood, Leukocytes (PMID 2579829)
- Sulfasalazine results in decreased leukocyte degranulation, in Mast Cells (PMID 1978355)
- Sulfasalazine results in increased leukocyte degranulation, in Mast Cells (PMID 2579829)
- Sulfasalazine inhibits the reaction [Acetic Acid results in increased leukocyte migration involved in inflammatory response], in Colon (PMID 29187079)
- Sulfasalazine inhibits the reaction [Dextran Sulfate results in increased leukocyte migration involved in inflammatory response], in Colon (PMID 36806191)
- Sulfasalazine inhibits the reaction [Trinitrobenzenesulfonic Acid results in increased leukocyte migration involved in inflammatory response], in Colon (PMID 35290143)
- Sulfasalazine inhibits the reaction [[Acetic Acid affects lipid catabolic process] which results in increased abundance of Malondialdehyde], in Colon (PMID 29187079)
- Sulfasalazine inhibits the reaction [Acetic Acid results in increased lipid catabolic process], in Colon (PMID 30408459)
- Sulfasalazine inhibits the reaction [[Trinitrobenzenesulfonic Acid results in increased lipid catabolic process] which results in increased abundance of Malondialdehyde], in Colon (PMID 31428839)
- Sulfasalazine results in increased lipid catabolic process, in Testis (PMID 29197623)
- Sulfasalazine inhibits the reaction [Acetic Acid results in increased lipid oxidation], in Colon (PMID 35595039)
- Sulfasalazine inhibits the reaction [[Acetic Acid results in increased lipid oxidation] which results in increased abundance of Malondialdehyde], in Colon (PMID 35595039)
- Sulfasalazine inhibits the reaction [Trinitrobenzenesulfonic Acid results in increased lipid oxidation], in Colon (PMID 26165751)
- Sulfasalazine inhibits the reaction [[Trinitrobenzenesulfonic Acid results in increased lipid oxidation] which results in increased abundance of Malondialdehyde], in Colon (PMID 26165751)
- Sulfasalazine inhibits the reaction [lipopolysaccharide, Escherichia coli O111 B4 results in increased negative regulation of circulating fibrinogen levels], in Blood (PMID 29731490)
- Sulfasalazine inhibits the reaction [lipopolysaccharide, Escherichia coli O111 B4 results in increased negative regulation of leukocyte proliferation], in Blood (PMID 29731490)
- Sulfasalazine inhibits the reaction [Acetic Acid results in increased negative regulation of superoxide dismutase activity], in Colon (PMID 35595039)
- Sulfasalazine inhibits the reaction [Trinitrobenzenesulfonic Acid results in decreased nitric oxide biosynthetic process], in Colon (PMID 25727887)
- Sulfasalazine inhibits the reaction [Trinitrobenzenesulfonic Acid results in increased nitric oxide biosynthetic process], in Colon (PMID 21070844)
- Sulfasalazine inhibits the reaction [Acetic Acid results in increased nitrogen compound metabolic process], in Colon (PMID 35595039)
- Sulfasalazine inhibits the reaction [[Acetic Acid results in increased nitrogen compound metabolic process] which results in increased abundance of Nitrogen Oxides], in Colon (PMID 35595039)
- Sulfasalazine inhibits the reaction [Trinitrobenzenesulfonic Acid results in increased positive regulation of apoptotic process], in Colon (PMID 26165751)
- Sulfasalazine inhibits the reaction [Acetic Acid results in increased positive regulation of cellular extravasation], in Colon, Leukocytes (PMID 35595039)
- Sulfasalazine inhibits the reaction [Trinitrobenzenesulfonic Acid results in increased positive regulation of cellular extravasation], in Colon, Leukocytes (PMID 26165751)
- Sulfasalazine inhibits the reaction [Acetic Acid results in increased positive regulation of cellular response to oxidative stress], in Colon (PMID 35595039)
- Sulfasalazine results in decreased positive regulation of flagellated sperm motility, in Spermatozoa (PMID 12587019)
- Sulfasalazine results in decreased positive regulation of multicellular organism growth (PMID 12587019)
- Sulfasalazine inhibits the reaction [Trinitrobenzenesulfonic Acid results in increased positive regulation of nitric oxide biosynthetic process], in Colon (PMID 26165751)
- Sulfasalazine results in decreased positive regulation of organ growth, in Thymus Gland (PMID 12587019)
- Sulfasalazine inhibits the reaction [Trinitrobenzenesulfonic Acid results in increased positive regulation of p38MAPK cascade], in Colon, Leukocytes (PMID 26165751)
- Sulfasalazine inhibits the reaction [Trinitrobenzenesulfonic Acid results in increased positive regulation of prostaglandin biosynthetic process], in Colon, Leukocytes (PMID 26165751)
- Sulfasalazine inhibits the reaction [[Trinitrobenzenesulfonic Acid results in increased positive regulation of prostaglandin biosynthetic process] which results in increased abundance of Dinoprostone], in Colon, Leukocytes (PMID 26165751)
- Sulfasalazine inhibits the reaction [lipopolysaccharide, Escherichia coli O111 B4 results in increased positive regulation of prostaglandin secretion], in Blood (PMID 29731490)
- Sulfasalazine inhibits the reaction [[lipopolysaccharide, Escherichia coli O111 B4 results in increased positive regulation of prostaglandin secretion] which results in increased secretion of Dinoprostone], in Blood (PMID 29731490)
- Sulfasalazine results in decreased positive regulation of thyroid hormone generation, in Serum (PMID 12587019)
- [Sulfasalazine results in decreased positive regulation of thyroid hormone generation] which results in decreased secretion of Thyroxine, in Serum (PMID 12587019)
- [Sulfasalazine results in decreased positive regulation of thyroid hormone generation] which results in decreased secretion of Triiodothyronine, in Serum (PMID 12587019)
- Sulfasalazine results in increased protein oxidation, in Testis (PMID 29197623)
- Sulfasalazine results in decreased reactive oxygen species biosynthetic process, in Spermatozoa (PMID 29197623)
- Sulfasalazine results in increased reactive oxygen species biosynthetic process, in Testis (PMID 29197623)
- Sulfasalazine affects regulation of mitochondrial membrane potential, in Testis, Spermatozoa (PMID 29197623)
- Sulfasalazine results in decreased spermatogenesis, in Testis (PMID 29197623)
- Sulfasalazine affects sperm motility, in Spermatozoa (PMID 29197623)
- Sulfasalazine results in decreased sperm motility, in Testis (PMID 29197623)
- Sulfasalazine inhibits the reaction [Acetic Acid results in decreased superoxide dismutase activity], in Colon (PMID 30408459)
- Sulfasalazine inhibits the reaction [Trinitrobenzenesulfonic Acid results in increased superoxide dismutase activity], in Colon (PMID 31428839)
- Sulfasalazine results in decreased testosterone biosynthetic process, in Plasma (PMID 29197623)
- Sulfasalazine results in increased thyroid-stimulating hormone-secreting cell differentiation, in Thyrotrophs (PMID 12587019)
